Butanoate Metabolism in Klebsiella pneumoniae subsp. pneumoniae MGH 78578
Subsystem of iYL1228, a genome-scale metabolic model of Klebsiella pneumoniae subsp. pneumoniae MGH 78578. It holds 4 reactions and 2 genes.

1. Acetolactate decarboxylase, EC 4.1.1.5
   (S)-2-Acetolactate + H+ → R Acetoin C4H8O2 + CO2  (cytosol)
   Genes: KPN_02059
   Rhea 21580, 21582; KEGG R02948; MetaNetX MNXR95270

2. Acetoin dehydrogenase, EC 1.1.1.303
   R Acetoin C4H8O2 + Nicotinamide adenine dinucleotide → Diacetyl C4H6O2 + H+ + Nicotinamide adenine dinucleotide - reduced  (cytosol)
   Genes: KPN_02061
   Rhea 22903, 22901; KEGG R02855; MetaNetX MNXR95419

3. Acetoin dehydrogenase
   R Acetoin C4H8O2 + Nicotinamide adenine dinucleotide phosphate → Diacetyl C4H6O2 + H+ + Nicotinamide adenine dinucleotide phosphate - reduced  (cytosol)
   Genes: KPN_02061
   KEGG R02856; MetaNetX MNXR95421

4. R R  butanediol dehydrogenase, EC 1.1.1.4
   R R 2 3 Butanediol C4H10O2 + Nicotinamide adenine dinucleotide ⇌ R Acetoin C4H8O2 + H+ + Nicotinamide adenine dinucleotide - reduced  (cytosol)
   MetaNetX MNXR96327